ferredoxin--NAD(+) reductase
Rhea reaction RHEA:76991

Enzyme classification: EC 1.18.1.3, ferredoxin--NAD(+) reductase
Equation: reduced 2[4Fe-4S]-[ferredoxin] + NAD(+) + H(+) = oxidized 2[4Fe-4S]-[ferredoxin] + NADH
Left side:
- reduced 2[4Fe-4S]-[ferredoxin]: GENERIC:10002; reactive part [4Fe-4S](1+) cluster (CHEBI:33723, position 1); reactive part [4Fe-4S](1+) cluster (CHEBI:33723, position 2)
- NAD(+) [NAD(1−)]: CHEBI:57540; formula C21H26N7O14P2, charge -1; SMILES NC(=O)c1ccc[n+]([C@@H]2O[C@H](COP(=O)([O-])OP(=O)([O-])OC[C@H]3O[C@@H](n4cnc5c(N)ncnc54)[C@H](O)[C@@H]3O)[C@@H](O)[C@H]2O)c1
- H(+) [hydron]: CHEBI:15378; formula H, charge 1; SMILES [H+]
Right side:
- oxidized 2[4Fe-4S]-[ferredoxin]: GENERIC:10004; reactive part [4Fe-4S](2+) cluster (CHEBI:33722, position 1); reactive part [4Fe-4S](2+) cluster (CHEBI:33722, position 2)
- NADH [NADH(2−)]: CHEBI:57945; formula C21H27N7O14P2, charge -2; SMILES NC(=O)C1=CN([C@@H]2O[C@H](COP(=O)([O-])OP(=O)([O-])OC[C@H]3O[C@@H](n4cnc5c(N)ncnc54)[C@H](O)[C@@H]3O)[C@@H](O)[C@H]2O)C=CC1
Reaction SMILES (left to right): [SH]12[Fe]3[SH]4[Fe]1[SH]1[Fe]2[SH]3[Fe+]41.[SH]12[Fe]3[SH]4[Fe]1[SH]1[Fe]2[SH]3[Fe+]41.NC(=O)C1=CC=C[N+]([C@@H]2O[C@H](COP(=O)([O-])OP(=O)([O-])OC[C@H]3O[C@@H](N4C=NC5=C4N=CN=C5N)[C@H](O)[C@@H]3O)[C@@H](O)[C@H]2O)=C1.[H+]>>[SH]12[Fe]3[SH]4[Fe]1[SH]1[Fe+]2[SH]3[Fe+]41.[SH]12[Fe]3[SH]4[Fe]1[SH]1[Fe+]2[SH]3[Fe+]41.NC(=O)C1=CN([C@@H]2O[C@H](COP(=O)([O-])OP(=O)([O-])OC[C@H]3O[C@@H](N4C=NC5=C4N=CN=C5N)[C@H](O)[C@@H]3O)[C@@H](O)[C@H]2O)C=CC1
Status: approved, chemically balanced.
Cross-references: MetaCyc RXN-12365

Literature: PMID:7212260, PMID:7556151, PMID:220247
